MNXR177865: cis,cis-delta7,19-3-oxo-C38:2-[acyl-carrier protein] synthase

Reaction: O-[S-(5Z,17Z-hexatriacontadienoylpantetheine)-4'-phosphoryl]-L-serine residue + Malonyl-acyl-carrierprotein- = O-[S-3-oxo-(7Z,19Z-octatriacontadienoylpantetheine)-4'-phosphoryl]-L-serine residue + CO2 + Holo-ACP-Synthases
Not balanced or not checked.
Compounds:
- O-[S-(5Z,17Z-hexatriacontadienoylpantetheine)-4'-phosphoryl]-L-serine residue (MNXM11048; chebi:87881), C50H91N3O9PS*2, charge -1, SMILES [*]N[C@@H](COP(=O)([O-])OCC(C)(C)[C@@H](O)C(=O)NCCC(=O)NCCSC(=O)CCC/C=C\CCCCCCCCCC/C=C\CCCCCCCCCCCCCCCCCC)C([*])=O
- Malonyl-acyl-carrierprotein- (MNXM731940; seedM:cpd11492)
- O-[S-3-oxo-(7Z,19Z-octatriacontadienoylpantetheine)-4'-phosphoryl]-L-serine residue (MNXM11053; chebi:87882), C52H93N3O10PS*2, charge -1, SMILES [*]N[C@@H](COP(=O)([O-])OCC(C)(C)[C@@H](O)C(=O)NCCC(=O)NCCSC(=O)CC(=O)CCC/C=C\CCCCCCCCCC/C=C\CCCCCCCCCCCCCCCCCC)C([*])=O
- CO2 (MNXM13; chebi:16526), CO2, charge 0, SMILES O=C=O
- Holo-ACP-Synthases (MNXM527166; seedM:cpd27255)
EC numbers: 2.3.1.179 (beta-ketoacyl-[acyl-carrier-protein] synthase II)

The same reaction in each source database:
- ModelSEED rxn26717 (cis,cis-delta7,19-3-oxo-C38:2-[acyl-carrier protein] synthase; RXN1G-89.c): Malonyl-acyl-carrierprotein- + a cis,cis-delta5,17-C36:2-[acp] = CO2 + Holo-ACP-Synthases + a cis,cis-delta7,19-3-oxo-C38:2-[acp]
